A KEGG ortholog group

## Pathways
* Toll-like receptor signaling pathway (map04620)
* NOD-like receptor signaling pathway (map04621)
* RIG-I-like receptor signaling pathway (map04622)
* Cytosolic DNA-sensing pathway (map04623)
* C-type lectin receptor signaling pathway (map04625)
* IL-17 signaling pathway (map04657)
* Alcoholic liver disease (map04936)
* Hepatitis C (map05160)
* Hepatitis B (map05161)
* Measles (map05162)
* Influenza A (map05164)
* Human papillomavirus infection (map05165)
* Kaposi sarcoma-associated herpesvirus infection (map05167)
* Herpes simplex virus 1 infection (map05168)
* Epstein-Barr virus infection (map05169)
* Coronavirus disease - COVID-19 (map05171)
* Chemical carcinogenesis - receptor activation (map05207)
* Lipid and atherosclerosis (map05417)

## Functional classification
* KEGG Orthology (KO) > Brite Hierarchies > Protein families: metabolism > Protein kinases
* Enzymes > 2. Transferases > 2.7  Transferring phosphorus-containing groups > 2.7.11  Protein-serine/threonine kinases > 2.7.11.10  IkappaB kinase
* Protein kinases > Serine/threonine kinases: Other > IKK family [OT]

The ortholog described above: inhibitor of nuclear factor kappa-B kinase subunit epsilon
KEGG ortholog K07211
Symbol: IKBKE, IKKE
EC: 2.7.11.10

## Genes in model organisms
* Homo sapiens (human): IKBKE
* Mus musculus (house mouse): Ikbke
* Rattus norvegicus (rat): Ikbke
* Danio rerio (zebrafish): ikbke

## Cross-references
* GO: 0008384

## References
* Shimada T et al. IKK-i, a novel lipopolysaccharide-inducible kinase that is related to IkappaB kinases. Int Immunol 11:1357-62 (1999) doi:10.1093/intimm/11.8.1357
